POLR3F: innate immunity interactions
Curated in InnateDB. Organism: Homo sapiens.

Complex of 13 interactors (physical association). tandem affinity purification, kidney cell line, PMID 19631370
POLR3G interacts with POLR3F (physical association). anti bait coimmunoprecipitation, epithelial cell, cervical cancer cell line, PMID 19631370; anti bait coimmunoprecipitation, PMID 20154270